alkaline phosphatase activity enabled by alpl Drer
Organism: Danio rerio
Type: Gene Ontology causal activity model

Activities:
1. activity of alpl [mutant phenotype: PMID 40244092]
   is causally upstream of or within vitamin B6 metabolic process [mutant phenotype: PMID 40244092]
2. alkaline phosphatase activity, enabled by alpl [mutant phenotype: PMID 40244092]

Gene products: alpl